CU-CPT22
Homo sapiens, Comparative Toxicogenomics Database, MeSH C000719992

CU-CPT22 results in decreased expression of mRNA:
- TLR2 (PMID 39189708)

CU-CPT22 results in decreased expression of protein:
- TLR2 (PMID 39189708)

Interactions in context:
- CU-CPT22 inhibits the reaction [Particulate Matter results in decreased expression of CDH1 protein] (PMID 39189708)
- CU-CPT22 inhibits the reaction [tributyltin results in increased expression of IL1B protein] (PMID 35405286)
- CU-CPT22 inhibits the reaction [tributyltin results in increased expression of IL6 protein] (PMID 35405286)
- CU-CPT22 inhibits the reaction [Particulate Matter results in increased expression of MYD88 mRNA] (PMID 39189708)
- CU-CPT22 inhibits the reaction [Particulate Matter results in increased expression of MYD88 protein] (PMID 39189708)
- CU-CPT22 inhibits the reaction [Particulate Matter results in decreased expression of OCLN protein] (PMID 39189708)
- CU-CPT22 inhibits the reaction [Particulate Matter results in increased expression of RELA mRNA] (PMID 39189708)
- CU-CPT22 inhibits the reaction [Particulate Matter results in increased phosphorylation of RELA protein] (PMID 39189708)
- CU-CPT22 inhibits the reaction [Particulate Matter results in decreased expression of TJP1 protein] (PMID 39189708)
- CU-CPT22 inhibits the reaction [Particulate Matter results in increased expression of TLR2 mRNA] (PMID 39189708)
- CU-CPT22 inhibits the reaction [Particulate Matter results in increased expression of TLR2 protein] (PMID 39189708)
- CU-CPT22 inhibits the reaction [Particulate Matter results in increased expression of TNF mRNA] (PMID 39189708)
- CU-CPT22 inhibits the reaction [Particulate Matter results in increased expression of TNF protein] (PMID 39189708)
- CU-CPT22 inhibits the reaction [Particulate Matter results in increased expression of TRAF6 mRNA] (PMID 39189708)
- CU-CPT22 inhibits the reaction [Particulate Matter results in increased expression of TRAF6 protein] (PMID 39189708)
